Caption: Mechanisms of the central-peripheral neural axis and local breast innervation in regulating breast cancer. A Sympathetic nerves release norepinephrine (NE), which binds to β-adrenergic receptors (β-AR) on CD8⁺T cells to activate the cAMP/PKA/CREB pathway, inhibiting CD8⁺T cells infiltration; NE also promotes VEGF expression in endothelial cells, enhancing angiogenesis and breast cancer cell proliferation. B Vagus nerve-derived acetylcholine (ACh) activates α7nAChR on TAMs, suppressing the NF-κB pathway to reduce IL-6/IL-1β secretion and promote M2 polarization; cytokines from immune cells reciprocally regulate neural activity. C Sensory nerve-secreted substance P (SP) binds to TACR1 on breast cancer cells, inducing partial cell death and single-stranded RNA release, which activates pro-metastatic genes in surviving cells. D Sensory nerve-derived CGRP binds to endothelial cell receptors to promote proliferation/migration (facilitating angiogenesis) and increases vascular permeability via VE-cadherin phosphorylation, enabling breast cancer cell intravasation and metastasis
Paper: The neuroimmune axis in breast cancer: from mechanistic insights to clinical applications. Yimao Wu, et al. BMC Med. 2026;24(NA). PMC13276998, F2
Pathway figure: The central-peripheral neural axis and local breast innervation in regulating breast cancer
